RHEA:39307: (2E,11Z,14Z)-eicosatrienoyl-CoA + NADPH + H(+) = (11Z,14Z)-eicosadienoyl-CoA + NADP(+)

Left side:
- (2E,11Z,14Z)-eicosatrienoyl-CoA [(2E,11Z,14Z)-icosatrienoyl-CoA(4−)]: CHEBI:76409; formula C41H64N7O17P3S, charge -4; SMILES CCCCC/C=C\C/C=C\CCCCCCC/C=C/C(=O)SCCNC(=O)CCNC(=O)[C@H](O)C(C)(C)COP(=O)([O-])OP(=O)([O-])OC[C@H]1O[C@@H](n2cnc3c(N)ncnc32)[C@H](O)[C@@H]1OP(=O)([O-])[O-]
- NADPH [NADPH(4−)]: CHEBI:57783; formula C21H26N7O17P3, charge -4; SMILES NC(=O)C1=CN([C@@H]2O[C@H](COP(=O)([O-])OP(=O)([O-])OC[C@H]3O[C@@H](n4cnc5c(N)ncnc54)[C@H](OP(=O)([O-])[O-])[C@@H]3O)[C@@H](O)[C@H]2O)C=CC1
- H(+) [hydron]: CHEBI:15378; formula H, charge 1; SMILES [H+]
Right side:
- (11Z,14Z)-eicosadienoyl-CoA [(11Z,14Z)-icosadienoyl-CoA(4−)]: CHEBI:76410; formula C41H66N7O17P3S, charge -4; SMILES CCCCC/C=C\C/C=C\CCCCCCCCCC(=O)SCCNC(=O)CCNC(=O)[C@H](O)C(C)(C)COP(=O)([O-])OP(=O)([O-])OC[C@H]1O[C@@H](n2cnc3c(N)ncnc32)[C@H](O)[C@@H]1OP(=O)([O-])[O-]
- NADP(+) [NADP(3−)]: CHEBI:58349; formula C21H25N7O17P3, charge -3; SMILES NC(=O)c1ccc[n+]([C@@H]2O[C@H](COP(=O)([O-])OP(=O)([O-])OC[C@H]3O[C@@H](n4cnc5c(N)ncnc54)[C@H](OP(=O)([O-])[O-])[C@@H]3O)[C@@H](O)[C@H]2O)c1
Reaction SMILES (left to right): CCCCC/C=C\C/C=C\CCCCCCC/C=C/C(=O)SCCNC(=O)CCNC(=O)[C@H](O)C(C)(C)COP(=O)([O-])OP(=O)([O-])OC[C@H]1O[C@@H](N2C=NC3=C2N=CN=C3N)[C@H](O)[C@@H]1OP(=O)([O-])[O-].NC(=O)C1=CN([C@@H]2O[C@H](COP(=O)([O-])OP(=O)([O-])OC[C@H]3O[C@@H](N4C=NC5=C4N=CN=C5N)[C@H](OP(=O)([O-])[O-])[C@@H]3O)[C@@H](O)[C@H]2O)C=CC1.[H+]>>CCCCC/C=C\C/C=C\CCCCCCCCCC(=O)SCCNC(=O)CCNC(=O)[C@H](O)C(C)(C)COP(=O)([O-])OP(=O)([O-])OC[C@H]1O[C@@H](N2C=NC3=C2N=CN=C3N)[C@H](O)[C@@H]1OP(=O)([O-])[O-].NC(=O)C1=CC=C[N+]([C@@H]2O[C@H](COP(=O)([O-])OP(=O)([O-])OC[C@H]3O[C@@H](N4C=NC5=C4N=CN=C5N)[C@H](OP(=O)([O-])[O-])[C@@H]3O)[C@@H](O)[C@H]2O)=C1
Status: approved, chemically balanced.
Gene Ontology function: GO:0019166 trans-2-enoyl-CoA reductase (NADPH) activity
Specific form of: a long-chain (2E)-enoyl-CoA + NADPH + H(+) = a long-chain 2,3-saturated fatty acyl-CoA + NADP(+) (RHEA:87663)

Literature: PMID:12482854
